Mpp4 (MGI:MGI:2386681)
Organism: Mus musculus
Type: Gene Ontology causal activity model

Annotated activities:
- Mpp4 acts causally upstream of or within protein localization to synapse (occurs in retina outer plexiform layer; occurs in photoreceptor cell; primary input Lin7c) [mutant phenotype: PMID 16520334]
- Mpp4 acts causally upstream of or within protein localization to synapse (occurs in photoreceptor cell; occurs in retina outer plexiform layer; primary input Dlg4) [mutant phenotype: PMID 16520334]
Other statements:
- Mpp4 (located in presynaptic membrane (part of photoreceptor cell; part of retina outer plexiform layer)) [direct assay: PMID 16520334]